Organism: Homo sapiens
Source: CORUM
Cell line: Dendritic cells, stimulated with dectin-1 agonist curdlan
Purification: coimmunoprecipitation
Reference: PMID 22267217

Subunits (3):
- CASP8 (caspase 8): Caspase-8
- MALT1 (MALT1 paracaspase): Mucosa-associated lymphoid tissue lymphoma translocation protein 1
- PYCARD (PYD and CARD domain containing): Apoptosis-associated speck-like protein containing a CARD

Complex: MALT1-ASC-CASP8 inflammasome
Whereas the CARD9–Bcl-10–MALT1 scaffold directs IL1B transcription as response to pathogens, the recruitment of MALT1–caspase-8 and PYCARD (ASC) into this scaffold was crucial for processing of pro-IL-1b by caspase-8.
Synonyms: MALT1-CASP8-PYCARD complex; CASP8-MALT1-PYCARD complex
Functions: pattern recognition receptor signaling pathway; stimulatory C-type lectin receptor signaling pathway; positive regulation of interleukin-1 beta production; innate immune response; regulation of inflammatory response; defense response to fungus; canonical inflammasome complex; cytokine precursor processing
